MNXR143775: 3-deoxy-8-phosphooctulonate synthase

Reaction: D-arabinofuranose 5-phosphate(2-) + phosphoenolpyruvate + H2O = 3-deoxy-alpha-D-manno-2-octulosonate-8-phosphate + phosphate
Mass and charge balanced.
Compounds:
- D-arabinofuranose 5-phosphate(2-) (MNXM43802; chebi:85971), C5H9O8P, charge -2, SMILES O=P([O-])([O-])OC[C@H]1OC(O)[C@@H](O)[C@@H]1O
- phosphoenolpyruvate (MNXM73; chebi:58702), C3H2O6P, charge -3, SMILES C=C(OP(=O)([O-])[O-])C(=O)[O-]
- H2O (WATER; mnx:WATER), H2O, charge 0, SMILES [H]O[H]
- 3-deoxy-alpha-D-manno-2-octulosonate-8-phosphate (MNXM739664; chebi:85985), C8H12O11P, charge -3, SMILES O=C([O-])[C@@]1(O)C[C@@H](O)[C@@H](O)[C@@H]([C@H](O)COP(=O)([O-])[O-])O1
- phosphate (MNXM9; chebi:43474), HO4P, charge -2, SMILES [H]OP(=O)([O-])[O-]
EC numbers: 2.5.1.55 (3-deoxy-8-phosphooctulonate synthase)

The same reaction in each source database:
- MetaCyc KDO-8PSYNTH-RXN: D-arabinofuranose 5-phosphate + H2O + phosphoenolpyruvate => 3-deoxy-D-manno-octulosonate 8-phosphate + phosphate
- ModelSEED rxn43138: H2O + Phosphoenolpyruvate + D-arabinofuranose 5-phosphate = Phosphate + 3-Deoxy-D-manno-octulosonate8-phosphate
